# AT1G10740, alpha/beta-Hydrolases superfamily protein (Arabidopsis thaliana)

Lipid-related gene in the LIPID MAPS Proteome Database (LMP009835). Gene ID 837617. UniProt F4I5X3, Q9SAC8.

Synonyms: T16B5.12; T16B5_12
GO function: hydrolase activity (IEA)
Domains: Alpha/Beta hydrolase fold